2-phosphonato-D-glycerate(3-) (Homo sapiens): relations recorded in Recon X
The pairs below are inferred automatically from reactions and complexes. Any citations are for those, not for the pair itself.

2-phosphonato-D-glycerate(3-) is produced from 3-phosphonato-D-glycerate(3-) [PMID 254224, 2846554, 4827367, 8447317, 15710582, 28245076 and 1 more]; D-glycerate [PMID 9038835]; phosphoenolpyruvate [PMID 5939, 6626557].
2-phosphonato-D-glycerate(3-) is used to produce 3-phosphonato-D-glycerate(3-) [PMID 254224, 4827367, 8447317, 15710582, 28245076, 28245077]; phosphoenolpyruvate [PMID 5939, 6626557].